Pathway figure: Four pathways of androgen metabolism
Paper: The Role of Intracrine Androgen Metabolism, Androgen Receptor and Apoptosis in the Survival and Recurrence of Prostate Cancer During Androgen Deprivation Therapy. Michael V. Fiandalo, et al. Curr Drug Targets. ;14(4):420-440. PMC3991464, F1
Text mining of the figure suggests these Homo sapiens genes: AKR1C2, CYP17A1, AKR1C3

Caption: Four pathways of androgen metabolism. Pathway 1 is the direct conversion of T into DHT through 5α-reduction (large dashed and dark large dashed lines). Pathway 2 involves the formation of T using DHEA, which is converted into either androstenediol or androstenedione (faint gray long dashes). Pathway 3 involves T synthesis through the cholesterol pathway (small gray dashes). Pathway 4 is the backdoor pathway involving the generation of DHT using androstane3α-17β-diol instead of T as an intermediate (outlined in bold).
